Relations of Homo sapiens MICAL3 in Comparative Toxicogenomics Database, through Pathway Commons

MICAL3 is affected by (+)-catechin [PMID 24763279]; (-)-demecolcine [PMID 23649840]; 17beta-estradiol [PMID 31614463]; FR900359 [PMID 37730182]; N(alpha)-methyl-L-tryptophan [PMID 31054353]; Vincristine [PMID 23649840]; aflatoxin B1 [PMID 27153756, 30157460]; all-trans-retinoic acid [PMID 33167477]; benzo[a]pyrene [PMID 20106945, 21632981, 27901495, 30157460]; bisphenol A [PMID 31601247]; butanal [PMID 26079696]; calcitriol [PMID 26485663]; cannabidiol [PMID 27714895]; coumarin [PMID 35688186]; dicrotophos [PMID 28302478]; doxorubicin [PMID 29803840]; fulvestrant [PMID 31601247]; hydralazine [PMID 17183730]; ivermectin [PMID 32959892]; lead(0) [PMID 19921347, 28903495]; methotrexate [PMID 24449571]; methyl methanesulfonate [PMID 23649840]; p-chloromercuribenzoic acid [PMID 27188386]; paracetamol [PMID 22230336, 26690555]; pentanal [PMID 26079696].
MICAL3 is affected by quercetin [PMID 21632981]; sodium arsenite [PMID 34032870]; triclosan [PMID 30510588]; urethane [PMID 28818685]; valproic acid [PMID 17183730, 23179753].